Curated chemical-gene interactions, Comparative Toxicogenomics Database
Organism: Mus musculus

Interactions in context:
- [RAB8A protein results in increased localization of SLC15A1 protein] which results in increased uptake of the compound (PMID 19074526)
- RAB8A protein results in increased uptake of the compound (PMID 19074526)
- SLC15A1 protein results in increased uptake of the compound (PMID 19074526)

Compound: Cefixime (MeSH D020682)
